KE1: Altered steroidogenesis (gene/protein level) leads to KE5: Altered circulating reproductive hormones
Key event relationship 3692, AOP-Wiki
Upstream event: KE1: Altered steroidogenesis (gene/protein level)
Downstream event: KE5: Altered circulating reproductive hormones

Part of:
- organic UV filter and its Photoproducts reproductive toxicity pathways (AOP 616)